Curated chemical-gene interactions, Comparative Toxicogenomics Database
Organism: Drosophila melanogaster

The compound results in increased expression of mRNA:
- E(spl)m2-BFM, E(spl)m3-HLH, E(spl)m7-HLH, E(spl)mbeta-HLH, Hsp70Bc (PMID 22230562)
- E(spl)mgamma-HLH (PMID 16757030)
- Hsp83 (PMID 22700419)

The compound results in decreased expression of mRNA:
- E(spl)m3-HLH, E(spl)m7-HLH, E(spl)mdelta-HLH, E(spl)mgamma-HLH (PMID 22230562)

The compound results in decreased activity of protein:
- Ace (PMID 17355286)
- Sod1 (PMID 22700419)

The compound results in increased phosphorylation of protein:
- bsk, rl (PMID 22700419)

The compound results in increased cleavage of protein:
- Parp1 (PMID 22700419)

Interactions in context:
- MTF-1 results in decreased susceptibility to the compound (PMID 16508004)

Compound: Mercuric Chloride (MeSH D008627)
